Selected signaling pathways and the current targeted therapies related to RCC
Signaling pathways in renal cell carcinoma. Gowrishankar Banumathy, et al. Cancer Biol Ther. 2010 Oct 1;10(7):658-664. PMC3093809, Figure 1

Schematic representation of selected signaling pathways and the current targeted therapies related to RCC. Angiogenic and cell proliferating signaling cascades are upregulated in RCC tumor cells. VEGF and other related growth factors secreted by tumor cells stimulate angiogenic signaling in the surrounding vascular endothelial cells. In response to growth factor signaling mediated through VEGF, PDGF and KIT receptors, PI-3-kinase and Ras effectors activate HIF transcription factors, which in turn switch on gene expression needed for angiogenesis and cell proliferation in endothelial cells. In addition to the angiogenic pathway, the Wnt and HGF pathways are also upregulated in RCC tumor cells. While VEGF-targeted therapy for metastatic RCC is focused on blocking angiogenic signaling in vascular endothelial cells surrounding the tumor, mTOR inhibitors act directly on the tumor cells to suppress growth.
